MUC22 (Homo sapiens): relations recorded in Comparative Toxicogenomics Database

MUC22 is affected by 2-palmitoylglycerol [PMID 37199045]; 3,3',5,5'-tetrabromobisphenol A [PMID 33476716]; aristolochic acid A [PMID 33212167]; clothianidin [PMID 31626844].